Ligand: CER1
Organism: Homo sapiens
Protein name: Cerberus

Receptors in cell-cell communication lists:
1. MRC2 (C-type mannose receptor 2): listed by CellPhoneDB (via LIANA), CellTalkDB, LIANA consensus, NicheNet v2; PMID 32103204
2. WNT1 (Proto-oncogene Wnt-1): listed by OmniPath ligrecextra; inhibition
3. WNT10A (Protein Wnt-10a): listed by OmniPath ligrecextra; inhibition
4. WNT10B (Protein Wnt-10b): listed by OmniPath ligrecextra; inhibition
5. WNT16 (Protein Wnt-16): listed by OmniPath ligrecextra; inhibition
6. WNT2 (Protein Wnt-2): listed by OmniPath ligrecextra; inhibition
7. WNT2B (Protein Wnt-2b): listed by OmniPath ligrecextra; inhibition
8. WNT3 (Proto-oncogene Wnt-3): listed by OmniPath ligrecextra; inhibition
9. WNT3A (Protein Wnt-3a): listed by OmniPath ligrecextra; inhibition
10. WNT4 (Protein Wnt-4): listed by OmniPath ligrecextra; inhibition
11. WNT6 (Protein Wnt-6): listed by OmniPath ligrecextra; inhibition
12. WNT7A (Protein Wnt-7a): listed by OmniPath ligrecextra; inhibition
13. WNT7B (Protein Wnt-7b): listed by OmniPath ligrecextra; inhibition
14. WNT8A (Protein Wnt-8a): listed by OmniPath ligrecextra; inhibition
15. WNT8B (Protein Wnt-8b): listed by OmniPath ligrecextra; inhibition
16. WNT9A (Protein Wnt-9a): listed by OmniPath ligrecextra; inhibition
17. WNT9B (Protein Wnt-9b): listed by OmniPath ligrecextra; inhibition